Automatic matches of the figure's words to Homo sapiens gene names (unchecked): GAPDH, GSK3B, MTOR, AR, IL6, TNF

Caption: The polyol pathway is a two-step metabolic pathway: glucose is first reduced to sorbitol and then converted to fructose when intracellular glucose levels are elevated []. The rate limiting enzyme in the polyol pathway is aldose reductase (AR), which reduces unused glucose to sorbitol, then sorbitol dehydrogenase (SDH) oxidizes sorbitol to fructose, and then nicotinamide adenine dinucleotide phosphate (NADPH) oxidizes to nicotinamide adenine dinucleotide phosphate (NADP+). Sorbitol almost never diffuses through cell membranes and this results in its accumulation, causing osmotic damage []. The NADPH/NAD+ ratio is reduced through reduction-oxidation reactions of reduced glutathione (GSH) to oxidized glutathione (GSSG). NADPH deficiency inhibits the production of nitric oxide (NO), increases ROS accumulation, and stimulates diacylglycerol (DAG) synthesis. Hyperglycemia induces tonicity-responsive enhancer binding protein (TonEBP, a transcription factor) levels to increase AR and protein kinase C δ (PKC δ) levels, which was shown to lead to apoptotic death in a mouse model of diabetic retinopathy [] (Figure ). In the study, an extract of purple waxy corn and ginger combined prevented cataractogenesis and retinopathy in streptozotocin-diabetic rats by decreasing lens opacity, malondialdehyde (MDA), and AR in the lens and by enhancing catalase (CAT), and glutathione peroxidase (GPx) activities, thereby increasing the number of neurons in the ganglion cell layer and the thickness of the total retina and the retinal nuclear layer [].
Paper: Current concepts regarding developmental mechanisms in diabetic retinopathy in Taiwan. Shih-Yin Chen, et al. Biomedicine (Taipei). 2016 Jun;6(2):7. PMC4859317, F1
Pathway figure: Current concepts regarding developmental mechanisms in diabetic retinopathy in Taiwan
